Ligand: preladenant
Type: synthetic organic

Targets:
1. A1 receptor [ADORA1] (antagonist, selective; pKi 6.0; human; PMID 18221214)
2. A2A receptor [ADORA2A] (antagonist, selective; pKi 9.1; human; PMID 18221214)
3. A2B receptor [ADORA2B] (antagonist, selective; pKi 6.0; human; PMID 18221214)
4. A3 receptor [ADORA3] (antagonist, selective; pKi 6.0; human; PMID 18221214)